Schematic representation of three recurrent mechanisms of resistance to targeted therapies
Drug resistance to targeted therapies: Déjà vu all over again. Floris H. Groenendijk, et al. Mol Oncol. 2014 Sep;8(6):1067-1083. PMC5528618, Figure 1

Schematic representation of three recurrent mechanisms of resistance to targeted therapies. RTK: receptor tyrosine kinase. STK: serine/threonine kinase. (a) Alterations of the drug target, e.g. mutation, amplification or splice variants. (b) Pathway reactivation through (1) RTK activation or (2) mutation or amplification of an upstream component or (3) by mutation or amplification of a downstream component. (c) Bypass by parallel pathway activation through (1) activation of a second RTK (by itself or through feedback regulation) or (2) mutation of a parallel STK.

Possible Homo sapiens genes, matched automatically to the figure's text: STK3, SLK, AURKB, STK4, AURKA
